Candidate Homo sapiens genes, from OCR of the figure and alias matching: HK2, ADH6, ALDH2, ECHS1, EHHADH, ACAA2, DLAT, GSTZ1, ATPAF2, PPA2, CS, COX15, COX17, UQCRFS1, ABAT, NDUFA1, HT, NDUFA10, NDUFB10, NDUFS1, NDUFS2, NDUFV1, GAD1, SLC25A18, GPT, DDC, PIK3CB, PIK3R3, AGXT, GRB2, MAP2K2, PPARD, GLS2

Caption: Bioenergenesis neurotransmitter pathways with differentially expressed genes between frontal cortex and hypothalamus. A solid line with arrowhead indicates a direct reaction or transport. A dashed line with arrowhead indicates more than one steps involved in passages. The RNA levels of genes in red or green colors were expressed significantly higher or lower in the frontal cortex than in hypothalamus, respectively. If the changes in RNA levels were not significant (p>0.05) or less than 1.25-fold, the gene symbols or enzymes are not shown in the flow chat. The mean expression levels, standard deviations, fold changes, p-values, false discovery rate (FDR) and the full name of genes are listed in Table . (A) Bioenergenesis neurotransmitter pathways include glycolysis, fatty acid synthesis, and neurotransmitter synthesis in cytoplasm and β-oxidation, TCA cycle and OXPHOS, REDOX, and neurotransmitter synthesis in mitochondria. Double dashed lines represent the inner and outer mitochondrial membranes, of which a portion was enlarged to illustrate OXPHOS complexes I, II, III, IV and V with differentially expressed genes in each complex. A proton (H+) flow and ATP synthesis are indicated. REDOX enzyme (GSTZ1) is involved in removal of ROS (e.g. O2-). Mitochondrial and cytoplasmic enzymes with the RNA levels higher in the frontal cortex than in hypothalamus for synthesis of neurotransmitters (gray ovals) include GLS2 and GPT for synthesis of the most abundant excitatory neurotransmitter L-glutamate, GAD1 and ABAT for the most abundant inhibitory neurotransmitter γ-aminobutyric acid [GABA], DDC for dopamine, histamine and serotonin, and AGXT for serine and glycine. SLC25A18 and SLC25A22 are involved in transport of L-glutamate across mitochondrial membranes. (B) Insulin signaling pathway. Insulin binding to its receptor results in the tyrosine phosphorylation of insulin receptor substrates. This leads to activation of phosphoinositide-3-kinase (PIK3CB and PIK3R3) and growth factor receptor-bound protein (GRB2). The activated PIK3CB and PIK3R3 lead to upregulation insulin-responsive genes including hexokinase 2 (HK2). HK2 localizes to the outer mitochondrial membrane and phosphorylates glucose into glucose-6-phosphate, the first rate-limiting step of glycolysis pathway. PIK3CB and PIK3R3 also activate protein synthesis, of which 22 of 23 genes displayed RNA levels higher in the frontal cortex than in hypothalamus (Table ). Mitogen-activated protein kinase kinase (MAP2K2) plays a critical role in mitogen growth factor signal transduction, and its downregulation suggests decreased activities in transferring the GRB2 signal for proliferation and differentiation. (C) PPARD signaling pathway. Peroxisome proliferator-activated receptor delta (PPARD) is a nuclear hormone receptor and transcriptional regulator and is involved in fatty acid transport and oxidation via binding to DNA and regulating transcription.
Paper: Rat Mitochondrion-Neuron Focused Microarray (rMNChip) and Bioinformatics Tools for Rapid Identification of Differential Pathways in Brain Tissues. Yan A. Su, et al. Int J Biol Sci. 2011;7(3):308-322. PMC3076503, F5
Pathway figure: Bioenergenesis neurotransmitter pathways with differentially expressed genes between frontal cortex and hypothalamus
